MNXR167085: reaction in the MetaNetX namespace

Reaction: 3-oxotetradecasphinganine + CO2 + CoA = dodecanoyl-CoA + H(+) + L-serine
Mass and charge balanced.
Compounds:
- 3-oxotetradecasphinganine (MNXM101819; chebi:71008), C14H30NO2, charge 1, SMILES CCCCCCCCCCCC(=O)[C@@H]([NH3+])CO
- CO2 (MNXM13; chebi:16526), CO2, charge 0, SMILES O=C=O
- CoA (MNXM727276; chebi:57287), C21H32N7O16P3S, charge -4, SMILES CC(C)(COP(=O)([O-])OP(=O)([O-])OC[C@H]1O[C@@H](N2C=NC3=C2N=CN=C3N)[C@H](O)[C@@H]1OP(=O)([O-])[O-])[C@@H](O)C(=O)NCCC(=O)NCCS
- dodecanoyl-CoA (MNXM1092909; chebi:57375), C33H54N7O17P3S, charge -4, SMILES CCCCCCCCCCCC(=O)SCCNC(=O)CCNC(=O)[C@H](O)C(C)(C)COP(=O)([O-])OP(=O)([O-])OC[C@H]1O[C@@H](N2C=NC3=C2N=CN=C3N)[C@H](O)[C@@H]1OP(=O)([O-])[O-]
- H(+) (MNXM1; mnx:PROTON), H, charge 1, SMILES [H+]
- L-serine (MNXM737787; chebi:33384), C3H7NO3, charge 0, SMILES [NH3+][C@@H](CO)C(=O)[O-]

The same reaction in each source database:
- Rhea 35679: dodecanoyl-CoA + L-serine + H(+) = 3-oxotetradecasphinganine + CO2 + CoA
